A KEGG ortholog group

Functional classification
* KEGG Orthology (KO) > Brite Hierarchies > Protein families: genetic information processing > Chromosome and associated proteins
* Chromosome and associated proteins > Prokaryotic type > Chromosome partitioning proteins > Divisome proteins

Name of this ortholog: cell division protein ZapA
KEGG ortholog K09888
Symbol: zapA

Genes in model organisms
* Escherichia coli K-12 MG1655: zapA
* Bacillus subtilis subsp. subtilis 168: yshA
* Pseudomonas aeruginosa PAO1: PA5227, PA5407

Cross-references
* COG: COG3027

References
* Galli E and Gerdes K. Spatial resolution of two bacterial cell division proteins: ZapA recruits ZapB to the inner face of the Z-ring. Mol Microbiol 76:1514-26 (2010) doi:10.1111/j.1365-2958.2010.07183.x
* Gueiros-Filho FJ and Losick R. A widely conserved bacterial cell division protein that promotes assembly of the tubulin-like protein FtsZ. Genes Dev 16:2544-56 (2002) doi:10.1101/gad.1014102
